Phospholipid metabolism in Cytophaga hutchinsonii (strain ATCC 33406 / DSM 1761 / CIP 103989 / NBRC 15051 / NCIMB 9469 / D465)

Class: Lipid metabolism

Member: Phosphate acyltransferase, gene plsX (CHU_1625), UniProt Q11UM2, EC 2.3.1.274
  a fatty acyl-[ACP] + phosphate = an acyl phosphate + holo-[ACP] [RHEA:42292]
  Location: Cytoplasm
  Evidence for the pathway: by sequence model
